SynGO synapse annotation of Dmxl2
Organism: Rattus norvegicus
Type: Gene Ontology causal activity model
Rationale: Sub-fractionation showing increased immunoreactivity in protein normalized loading. Co-enrichment with Rabphilin and independent marker for synaptic vesicle.. Experimental description: Figure legend 3B The homogenates from rat cerebra........

Annotated activities:
1. activity of Dmxl2 [cell fractionation, cell-based assay, electron microscopy, immunodetection assay, qualitative western immunoblotting: PMID 11809763]
   occurs in: synaptic vesicle (part of hippocampal formation) [PMID 11809763]

Gene products: Dmxl2